Il3ra (MGI:MGI:96553)
GO-CAM causal activity model. Organism: Mus musculus.

Annotated activities:
- Il3ra has interleukin-3 binding; input Il3 [physical interaction: PMID 19109256]
- Il3ra has interleukin-3 receptor activity [direct assay: PMID 19109256]
- Il3ra acts causally upstream of or within regulation of cell growth [genetic interaction: PMID 19109256]
- Il3ra acts causally upstream of or within cytokine-mediated signaling pathway [direct assay: PMID 19109256]
- Il3ra acts causally upstream of or within monocyte differentiation [genetic interaction: PMID 19109256]
- Il3ra acts causally upstream of or within interleukin-3-mediated signaling pathway [direct assay: PMID 19109256]
Other statements:
- Il3ra (located in membrane) [direct assay: PMID 19109256]